Organisms with evidence: Bos taurus, Homo sapiens, Mus musculus, Rattus norvegicus
Source: MetaCyc
The source copy stores no step order; order and directions below are inferred from shared metabolites.

Steps:
1. L-lysine + 2-oxoglutarate + NADPH + H+ => L-saccharopine + H2O + NADP+ (EC 1.5.1.8)
   enzyme: L-lysine-α-ketoglutarate reductase [Homo sapiens], encoded by AASS (Q9UDR5); inhibited by Co2+, L-pipecolate, L-homocitrulline, Mn2+, Hg2+, cadaverine, Cu2+, carbamoyl phosphate, L-saccharopine (noncompetitive), Ca2+, Mg2+, S-(2-aminoethyl)-L-cysteine, L-glutamate, L-lysine-p-nitroanilide (noncompetitive), hydroxylamine, L-ornithine
   enzyme: lysine-ketoglutarate reductase, gene not recorded (protein lysine-ketoglutarate reductase subunit)
2. L-saccharopine + H2O + NAD+ => L-glutamate + (S)-2-amino-6-oxohexanoate + NADH + H+ (EC 1.5.1.9)
   enzyme: saccharopine dehydrogenase [Homo sapiens], encoded by AASS (Q9UDR5)
   enzyme: saccharopine dehydrogenase, gene not recorded (protein lysine-ketoglutarate reductase subunit)
3. (S)-2-amino-6-oxohexanoate + NAD(P)+ + H2O => L-2-aminoadipate + NAD(P)H + 2 H+ (EC 1.2.1.31)
   enzyme: α-aminoadipic semialdehyde dehydrogenase [Homo sapiens], encoded by ALDH7A1 (P49419)
4. L-2-aminoadipate + 2-oxoglutarate <=> 2-oxoadipate + L-glutamate (EC 2.6.1.39)
   enzyme: α-aminoadipate aminotransferase [Rattus norvegicus], encoded by Aadat (Q64602); cofactors: pyridoxal 5'-phosphate
   enzyme: 2-aminoadipatee:2-oxoglutarate aminotransferase [Saccharomyces cerevisiae], encoded by ARO8 (YGL202W); cofactors: pyridoxal 5'-phosphate
   enzyme: 2-aminoadipate-2-oxoglutarate aminotransferase [Homo sapiens], encoded by AADAT (Q8N5Z0); cofactors: pyridoxal 5'-phosphate
   enzyme: L-2-aminoadipate aminotransferase [Thermus thermophilus], encoded by lysN (Q5SL82)
   enzyme: 2-aminoadipatee:2-oxoglutarate aminotransferase [Pseudomonas putida], encoded by Q88FI7 (PP_4108); located in cytosol
5. 2-oxoadipate + NAD+ + coenzyme A => CO2 + NADH + glutaryl-CoA (EC 1.2.1.105)
   enzyme: 2-oxoadipate dehydrogenase [Homo sapiens], encoded by DHTKD1 (Q96HY7)

Genes (8): AASS, ALDH7A1, Aadat, ARO8, AADAT, lysN, Q88FI7, DHTKD1

Pathway name: L-lysine degradation XI

Identifier: LYSINE-DEG1-PWY
Synonyms: lysine degradation I
Pathway class: L-lysine Degradation
Part of: superpathway of L-lysine degradation
Linked pathways: glutaryl-CoA -> glutaryl-CoA degradation
Expected taxonomic range: Eukaryota
References: PMID 1909881, 23141293, 12126930, 16491085, 11477096, 10775527, 19932104

Summary:
Background

L-lysine is an essential amino acid in humans. It is required for protein synthesis, enzyme catalysis, and L-carnitine biosynthesis. The first two steps of this lysine catabolic pathway mirror the terminal steps of lysine biosynthesis in lower eukaryotes. L-lysine is converted to L-saccharopine in the first step, and this pathway is also referred to as the saccharopine pathway. In higher eukaryotes, this mitochondrial pathway is the primary pathway for lysine catabolism in most tissues. L-lysine may also be catabolized via L-pipecolate in an alternate pathway in some tissues [PMID 19932104].

About this Pathway

The first two reactions are catalyzed by bifunctional α-aminoadipic semialdehyde synthase, mitochondrial which possesses both lysine-ketoglutarate reductase and saccharopine dehydrogenase activities [PMID 10775527]. The nitrogen atom of (S)-2-amino-6-oxohexanoate is derived from the ε amino group of L-lysine. In the next step of the pathway, (S)-2-amino-6-oxohexanoate is converted to L-2-aminoadipate by α-aminoadipic semialdehyde dehydrogenase [PMID 16491085]. The enzyme kynurenine/alpha-aminoadipate aminotransferase then transaminates L-2-aminoadipate to 2-oxoadipate [PMID 12126930].

Mitochondrial probable 2-oxoglutarate dehydrogenase E1 component DHKTD1 is one of two known isoforms of the E1 subunit of the 2-ketoglutarate dehydrogenase complex. The 2-ketoglutarate dehydrogenase complex catalyzes the decarboxylation of 2-oxoglutarate to succinyl-CoA within the TCA cycle III (animals) [PMID 11477096]. The probable 2-oxoglutarate dehydrogenase E1 component DHKTD1 may mediate the decarboxylation of 2-oxoadipate to glutaryl-CoA in the last step of this pathway [PMID 23141293].
